Pathway figure: Proposed pathway for the assimilation of C1 compounds by isocitrate lyase-negative type II methylotrophs by using the serine cycle for formaldehyde fixation
Paper: Synthesis of C5-dicarboxylic acids from C2-units involving crotonyl-CoA carboxylase/reductase: The ethylmalonyl-CoA pathway. Tobias J. Erb, et al. Proc Natl Acad Sci U S A. 2007 Jun 19;104(25):10631-10636. PMC1965564, F5

Caption: Proposed pathway for the assimilation of C1 compounds by isocitrate lyase-negative type II methylotrophs by using the serine cycle for formaldehyde fixation. The ethylmalonyl-CoA pathway described here (excluding the condensation of acetyl-CoA and glyoxylate) is integrated in the serine cycle (upper part) and is involved in assimilation of acetyl-CoA and regeneration of glyoxylate during growth on C1 compounds. It is assumed that during growth on C2 compounds the ethylmalonyl-CoA pathway () is used exclusively. Dotted lines indicate more than one reaction step.
